MNXR95897: ATP:propanoate phosphotransferase, chloroplast

Reaction: propanoate (MNXM1094052) + ATP (MNXM3) = propanoyl phosphate (MNXM1499) + ADP (MNXM40333)
Mass and charge balanced.
EC numbers: 2.7.2.1 (acetate kinase); 2.7.2.14 (branched-chain-fatty-acid kinase); 2.7.2.15 (propionate kinase); 2.7.2.7 (butyrate kinase)

The same reaction in each source database:
- BiGG APPTh (ATP:propanoate phosphotransferase, chloroplast): ADP C10H12N5O10P2 + Propanoyl phosphate = ATP C10H12N5O13P3 + Propionate (n-C3:0)
- BiGG APPTm (ATP:propanoate phosphotransferase, mitochondria): ADP C10H12N5O10P2 + Propanoyl phosphate = ATP C10H12N5O13P3 + Propionate (n-C3:0)
- BiGG PPAKr (Propionate kinase): ATP C10H12N5O13P3 + Propionate (n-C3:0) = ADP C10H12N5O10P2 + Propanoyl phosphate
- KEGG R01353 (ATP:propanoate phosphotransferase): ATP + Propanoate <=> ADP + Propanoyl phosphate
- MetaCyc PROPKIN-RXN: propanoate + ATP <=> propanoyl phosphate + ADP
- Rhea 23148: propanoate + ATP = propanoyl phosphate + ADP
- SABIO-RK 1558: ATP + Propanoate = ADP + Propanoyl phosphate
- ModelSEED rxn00985 (ATP:propanoate phosphotransferase; PduW; Propionate kinase; R01353; TdcD; propionate kinase; propionate/acetate kinase): ATP + Propionate = ADP + Propionyl phosphate
- ModelSEED rxn28090 (RXN-7958.d; ATP:propanoate phosphotransferase; PduW; Propionate kinase; TdcD; propionate kinase; propionate/acetate kinase): ATP + Propionate = ADP + Propionyl phosphate
- ModelSEED rxn28091 (PROPKIN-RXN.m; ATP:propanoate phosphotransferase; PduW; Propionate kinase; TdcD; propionate kinase; propionate/acetate kinase): ATP + Propionate = ADP + Propionyl phosphate
- VMH PPAKr: ADP + Propanoyl phosphate => ATP + Propionate
